Reaction: H2O + NADP+ + 3,4-Dihydroxyphenylacetaldehyde <-> H+ + NADPH + 3,4-Dihydroxyphenylacetate (SABIO-RK)